# slc13
Organism: Homo sapiens
Source: Surfaceome, functional category of intercellular communication
Parent category: transporter

Members (4):
SLC13A1, SLC13A2, SLC13A3, SLC13A4